Pentose and glucuronate interconversion in Halalkalibacterium halodurans (strain ATCC BAA-125 / DSM 18197 / FERM 7344 / JCM 9153 / C-125) (Bacillus halodurans)

Class: Carbohydrate metabolism

Member: Altronate oxidoreductase, gene uxaB (BH0492), UniProt Q9KFI7, EC 1.1.1.58
  D-altronate + NAD(+) = keto-D-tagaturonate + NADH + H(+) [RHEA:17813]
  Evidence for the pathway: by sequence model
Member: Uronate isomerase, gene uxaC (BH0705), UniProt Q9KEZ4, EC 5.3.1.12
  D-glucuronate = D-fructuronate [RHEA:13049]
  aldehydo-D-galacturonate = keto-D-tagaturonate [RHEA:27702]
  Evidence for the pathway: by sequence model
Member: Mannonate dehydratase 1, gene uxuA1 (BH1063), UniProt Q9KDZ8, EC 4.2.1.8
  D-mannonate = 2-dehydro-3-deoxy-D-gluconate + H2O [RHEA:20097]
  Cofactors: Fe(2+), Mn(2+)
  Function: Catalyzes the dehydration of D-mannonate.
Member: Mannonate dehydratase 2, gene uxuA2 (BH0706), UniProt Q9KEZ3, EC 4.2.1.8
  D-mannonate = 2-dehydro-3-deoxy-D-gluconate + H2O [RHEA:20097]
  Cofactors: Fe(2+), Mn(2+)
  Function: Catalyzes the dehydration of D-mannonate.
